Pathway: S-adenosyl-L-methionine biosynthesis
Organism: Burkholderia pseudomallei (strain 668)

Class: Amino-acid biosynthesis

Sub-pathway: S-adenosyl-L-methionine from L-methionine
Step 1 of 1: S-adenosylmethionine synthase, gene metK (BURPS668_0199), UniProt A3N4I1, EC 2.5.1.6
  L-methionine + ATP + H2O = S-adenosyl-L-methionine + phosphate + diphosphate [RHEA:21080]
  Cofactors: Mg(2+), K(+)
  Location: Cytoplasm
  Evidence for the pathway: by sequence model
